Compound: 6-Oxocyclohex-1-ene-1-carbonyl-CoA
KEGG compound C09821
Also called: 6-Ketoxycyclohex-1-ene-1-carboxyl-CoA

## Properties
Formula: C28H42N7O18P3S
Exact mass: 889.1520
Mol weight: 889.66

## Reactions
6-Hydroxycyclohex-1-ene-1-carbonyl-CoA + NAD+ <=> 6-Oxocyclohex-1-ene-1-carbonyl-CoA + NADH + H+ (R05581, EC 1.1.1.368)
6-Oxocyclohex-1-ene-1-carbonyl-CoA + 2 H2O <=> 3-Hydroxypimeloyl-CoA (R05594, EC 3.7.1.21)
6-Oxocyclohex-1-ene-1-carbonyl-CoA + H2O <=> 2-Hydroxy-6-oxocyclohexane-1-carbonyl-CoA (R10696, EC 3.7.1.21)

## Pathways
Benzoate degradation (map00362)
Metabolic pathways (map01100)
Microbial metabolism in diverse environments (map01120)
Degradation of aromatic compounds (map01220)

## Modules
Benzoyl-CoA degradation, benzoyl-CoA => 3-hydroxypimeloyl-CoA (M00541)

## Classification
Lipids > FA  Fatty acyls > FA07 Fatty esters > FA0705 Fatty acyl CoAs

## Cross-references
PubChem: 12009
ChEBI: 28168
LIPIDMAPS: LMFA07050274 LMFA07050275
J-GLOBAL: J2.771.191J
